Reaction: Phosphatidylethanolamine(16:0/14:0) + H2O = tetradecanoate + 1-hexadecanoyl-sn-glycero-3-phosphoethanolamine
Not balanced or not checked.
Compounds:
- Phosphatidylethanolamine(16:0/14:0) (MNXM1093845; biggM:pe160140)
- H2O (WATER; mnx:WATER), H2O, charge 0, SMILES [H]O[H]
- tetradecanoate (MNXM314; chebi:30807), C14H27O2, charge -1, SMILES CCCCCCCCCCCCCC(=O)[O-]
- 1-hexadecanoyl-sn-glycero-3-phosphoethanolamine (MNXM32511; chebi:73004), C21H44NO7P, charge 0, SMILES CCCCCCCCCCCCCCCC(=O)OC[C@@H](O)COP(=O)([O-])OCC[NH3+]

The same reaction in each source database:
- BiGG: H+ + Tetradecanoate (n-C14:0) + 1-Acyl-sn-glycero-3-phosphoethanolamine (n-C16:0) = H2O H2O + Phosphatidylethanolamine(16:0/14:0)

Names: Phospholipase A2 (16:0/14:0) (phosphatidylethanolamine)

Source identifiers: BiGG PLA2PE_PALM_MYRS_c
MetaNetX MNXR161015
